Flavoring Agents
Homo sapiens, Comparative Toxicogenomics Database, MeSH D005421

Flavoring Agents results in decreased expression of protein:
- MT-CO2, NDUFB8, SDHB (PMID 32783911)

Flavoring Agents results in decreased activity of protein:
- CYP2A6 (PMID 32496054)

Interactions in context:
- [Nicotine co-treated with Propylene Glycol co-treated with Glycerol co-treated with Flavoring Agents] results in increased expression of ARHGEF26 mRNA (PMID 28065790)
- [Nicotine co-treated with Propylene Glycol co-treated with Glycerol co-treated with Flavoring Agents] results in increased expression of ARL15 mRNA (PMID 28065790)
- [Nicotine co-treated with Propylene Glycol co-treated with Glycerol co-treated with Flavoring Agents] results in increased expression of CERS6 mRNA (PMID 28065790)
- [Flavoring Agents results in decreased activity of CYP2A6 protein] which results in decreased hydroxylation of 3-cyanocoumarin (PMID 32496054)
- [[Flavoring Agents results in decreased activity of CYP2A6 protein] which results in decreased hydroxylation of 3-cyanocoumarin] which results in decreased chemical synthesis of 3-cyano-7-hydroxycoumarin (PMID 32496054)
- [Nicotine co-treated with Propylene Glycol co-treated with Glycerol co-treated with Flavoring Agents] results in increased expression of DDHD2 mRNA (PMID 28065790)
- [Nicotine co-treated with Propylene Glycol co-treated with Glycerol co-treated with Flavoring Agents] results in increased expression of GOSR2 mRNA (PMID 28065790)
- [Nicotine co-treated with Propylene Glycol co-treated with Glycerol co-treated with Flavoring Agents] results in increased secretion of IL6 protein (PMID 28065790)
- [Nicotine co-treated with Propylene Glycol co-treated with Glycerol co-treated with Flavoring Agents] results in increased expression of IQCH-AS1 mRNA (PMID 28065790)
- [Nicotine co-treated with Propylene Glycol co-treated with Glycerol co-treated with Flavoring Agents] results in increased expression of LTN1 mRNA (PMID 28065790)
- [Nicotine co-treated with Propylene Glycol co-treated with Glycerol co-treated with Flavoring Agents] results in increased expression of OR4D6 mRNA (PMID 28065790)
- [Nicotine co-treated with Propylene Glycol co-treated with Glycerol co-treated with Flavoring Agents] results in increased expression of PKLR mRNA (PMID 28065790)
- [Nicotine co-treated with Propylene Glycol co-treated with Glycerol co-treated with Flavoring Agents] results in increased expression of SNORD8 mRNA (PMID 28065790)

Effects on cell and tissue processes:
- Flavoring Agents results in decreased ATP synthesis coupled electron transport, in Bronchi, Epithelial Cells, Cell Line, Transformed, Mitochondria (PMID 32783911)
- Flavoring Agents results in decreased establishment or maintenance of transmembrane electrochemical gradient, in Bronchi, Epithelial Cells, Cell Line, Transformed, Mitochondria (PMID 32783911)
- [Flavoring Agents results in decreased establishment or maintenance of transmembrane electrochemical gradient] which results in increased transport of Protons, in Bronchi, Epithelial Cells, Cell Line, Transformed, Mitochondria (PMID 32783911)
- Flavoring Agents results in increased negative regulation of cellular respiration, in Bronchi, Epithelial Cells, Cell Line, Transformed (PMID 32783911)
